Pathway: AMP biosynthesis via salvage pathway
Organism: Anaeromyxobacter dehalogenans (strain ATCC BAA-258 / DSM 21875 / 2CP-1)

Class: Purine metabolism

Sub-pathway: AMP from ADP
Step 1 of 1: Adenylate kinase, gene adk (A2cp1_2039), UniProt B8J881, EC 2.7.4.3
  AMP + ATP = 2 ADP [RHEA:12973]
  Location: Cytoplasm
  Function: Catalyzes the reversible transfer of the terminal phosphate group between ATP and AMP. Plays an important role in cellular energy homeostasis and in adenine nucleotide metabolism.
  Evidence for the pathway: by sequence model

Sub-pathway: AMP from adenine
Step 1 of 1: Adenine phosphoribosyltransferase, gene apt (A2cp1_0802), UniProt B8JDQ9, EC 2.4.2.7
  AMP + diphosphate = 5-phospho-alpha-D-ribose 1-diphosphate + adenine [RHEA:16609]
  Location: Cytoplasm
  Function: Catalyzes a salvage reaction resulting in the formation of AMP, that is energically less costly than de novo synthesis.
  Evidence for the pathway: by sequence model
